Pathway figure: Schematic diagram showing how Gui-A-Gra can prevent testicular dysfunction in experimental varicocele (VC) rats
Paper: Gui-A-Gra Attenuates Testicular Dysfunction in Varicocele-Induced Rats via Oxidative Stress, ER Stress and Mitochondrial Apoptosis Pathway. Keshab Kumar Karna, et al. Int J Mol Sci. 2020 Dec;21(23):9231. PMC7730328, F6
Possible Homo sapiens genes, matched automatically to the figure's text: GPX1, GPX4, GPX7, GPX8, GPX2, GPX3, GPX5, GPX6, CGA, FSHB, LHB, STAR, BAX, TNF

Caption: Schematic diagram showing how Gui-A-Gra can prevent testicular dysfunction in experimental varicocele (VC) rats. MDA, malondialdehyde; ROS/RNS, reactive oxygen species/reactive nitrogen species; SOD, superoxide dismutase; GPx, glutathione peroxidase; ER, endoplasmic reticulum; GRP-78, glucose-regulated protein-78; p-JNK, phosphorylated c-Jun-N-terminal kinase; p-IRE1α, phosphorylated inositol-requiring transmembrane kinase/endoribonuclease 1α; Bax:Bcl2, BCL 2 associated X protein : B-cell lymphoma 2; IL-6, interleukin-6; TNF-α, tumor necrosis factor-α; LH, luteinizing hormone; FSH, follicle stimulating hormone; StAR: steroidogenic acute regulatory protein.
